Reaction: N-(beta-D-glucosyl)-(indol-3-yl)acetyl-L-glutamate + a non glucosylated D-glucose acceptor = Indole-3-acetyl-L-glutamic acid + Glucosylated-Glucose-Acceptors
Not balanced or not checked.
Compounds:
- N-(beta-D-glucosyl)-(indol-3-yl)acetyl-L-glutamate (MNXM11874; metacycM:CPD-9573), C21H24N2O10, charge -2, SMILES O=C([O-])CC[C@H](NC(=O)CC1=CN([C@@H]2O[C@H](CO)[C@@H](O)[C@H](O)[C@H]2O)C2=C1C=CC=C2)C(=O)[O-]
- a non glucosylated D-glucose acceptor (MNXM96067; metacycM:Non-Glucosylated-Glucose-Acceptors), H4O*, charge 0, SMILES [H]O[*]([H])([H])[H]
- Indole-3-acetyl-L-glutamic acid (MNXM1371029; chebi:190884), C15H16N2O5, charge 0, SMILES O=C(O)CC[C@H](NC(=O)CC1=CNC2=C1C=CC=C2)C(=O)O
- Glucosylated-Glucose-Acceptors (MNXM731054; seedM:cpd27171), C6H11O6*, charge 0, SMILES [*]OC1O[C@H](CO)[C@@H](O)[C@H](O)[C@H]1O

The same reaction in each source database:
- ModelSEED: Glucosylated-Glucose-Acceptors + IAA-Glu = IAA-Glu-N-Glc + Non-Glucosylated-Glucose-Acceptors

Names: RXN-9075.c
EC numbers: 2.4.1.-
Source identifiers: ModelSEED rxn25353
MetaNetX MNXR177396
